EC 3.1.4.35, 3',5'-cyclic-GMP phosphodiesterase (SABIO-RK enzyme)
Other names: 3',5'-cyclic-GMP 5'-nucleotidohydrolase; guanosine cyclic 3',5'-phosphate phosphodiesterase; cyclic GMP phosphodiesterase; cyclic 3',5'-GMP phosphodiesterase; cyclic guanosine 3',5'-monophosphate phosphodiesterase; cyclic guanosine 3',5'-phosphate phosphodiesterase; cGMP phosphodiesterase; cGMP-PDE; cyclic guanosine 3',5'-phosphate phosphodiesterase
Class: Hydrolases > Acting on ester bonds > Phosphoric diester hydrolases

Reactions measured:
- H2O + 3',5'-Cyclic GMP <-> GMP
- H2O + 3',5'-Cyclic AMP <-> AMP